Growth factor
Organism: Homo sapiens
Source: ICELLNET v2

Ligand -> receptor pairs (+ joins subunits):
1. IGFBP7 -> DCC (PMID 32822567)
2. IGFBPL1 -> DCC (PMID 32822567)
3. FCER2 -> FGFR2 (PMID 35922511)
4. IGFBP7 -> IGDCC3 (PMID 32822567)
5. IGFBPL1 -> IGDCC3 (PMID 32822567)
6. IGFBP7 -> IGDCC4 (PMID 32822567)
7. IGFBPL1 -> IGDCC4 (PMID 32822567)
8. INS -> IGF1R (PMID 1851182)
9. IGF2 -> IGF1R (PMID 9972281)
10. IGF1 -> IGF1R (PMID 2877871, 1852007)
11. GZMB -> IGF2R (PMID 11081635)
12. IGF2 -> IGF2R (PMID 2964083, 7797478)
13. HGF -> MET (PMID 15218027)
14. DCN -> MET (PMID 19433454)
15. MST1 -> MST1R (PMID 8062829, 9045873)
16. IGFBP7 -> NEO1 (PMID 32822567)
17. IGFBPL1 -> NEO1 (PMID 32822567)
18. OSTN -> 3,00 NPR (PMID 19244276, 17951249)
19. PGF -> NRP1 (PMID 9712843)
20. VEGFB -> NRP1 (PMID 11181169)
21. VEGFA -> NRP1 (PMID 11181169, 21653826)
22. VEGFA -> NRP2 (PMID 11181169)
23. PGF -> NRP2 (PMID 12613545)
24. VEGFC -> NRP2 (PMID 16621967)
25. ANG -> PLXNB2 (PMID 29100074)
26. ANGPT1 -> TEK (PMID 9723709)
27. ANGPT2 -> TEK (PMID 9723709)
28. ANGPT4 -> TEK (PMID 9723709)

Ligand-side genes: ANG (Angiogenin); ANGPT1 (Angiopoietin-1); ANGPT2 (Angiopoietin-2); ANGPT4 (Angiopoietin-4); DCN (Decorin); FCER2 (Low affinity immunoglobulin epsilon Fc receptor); GZMB (Granzyme B); HGF (Hepatocyte growth factor); IGF1 (Insulin-like growth factor 1); IGF2 (Insulin-like growth factor 2); IGFBP7 (Insulin-like growth factor-binding protein 7); IGFBPL1 (Insulin-like growth factor-binding protein-like 1); INS (Insulin); MST1 (Hepatocyte growth factor-like protein); OSTN (Osteocrin); PGF (Placenta growth factor); VEGFA (Vascular endothelial growth factor A, long form); VEGFB (Vascular endothelial growth factor B); VEGFC (Vascular endothelial growth factor C)
Receptor genes: 3,00 NPR; DCC (Netrin receptor DCC); FGFR2 (Fibroblast growth factor receptor 2); IGDCC3 (Immunoglobulin superfamily DCC subclass member 3); IGDCC4 (Immunoglobulin superfamily DCC subclass member 4); IGF1R (Insulin-like growth factor 1 receptor); IGF2R (Cation-independent mannose-6-phosphate receptor); MET (Hepatocyte growth factor receptor); MST1R (Macrophage-stimulating protein receptor); NEO1 (Neogenin); NRP1 (Neuropilin-1); NRP2 (Neuropilin-2); PLXNB2 (Plexin-B2); TEK (Angiopoietin-1 receptor)